2-oxobutanoate degradation II

Organisms with evidence: Sulfurisphaera tokodaii str. 7
Source: MetaCyc
The source copy stores no step order; order and directions below are inferred from shared metabolites.

Identifier: 2OXOBUTYRATECAT-PWY
Synonyms: 2-oxobutanoate degradation II,2-oxobutyrate catabolism,2-oxobutyrate degradation,2-oxobutanoic acid degradation II,2-ketobutyrate catabolism
Pathway class: 2-Oxobutanoate Degradation
Expected taxonomic range: Archaea

Reactions in order:
1. 2-oxobutanoate + 2 oxidized ferredoxin [iron-sulfur] cluster + coenzyme A <=> propanoyl-CoA + 2 reduced ferredoxin [iron-sulfur] cluster + CO2 + H+ (EC 1.2.7.7; 2-OXOBUTYRATE-SYNTHASE-RXN)
   enzyme: 2-oxobutanoate:ferredoxin oxidoreductase [Sulfolobus tokodaii], encoded by ST2300 (P72578); cofactors: a [4Fe-4S] iron-sulfur cluster, thiamine diphosphate, Mg2+
   enzyme: α-ketobutyrate synthase, gene not recorded (protein α-ketobutyrate synthase α subunit + α-ketobutyrate synthase β subunit); cofactors: Mn2+
2. propanoyl-CoA + H2O => H+ + coenzyme A + propanoate (EC 3.1.2.18; RXN-7938)
   enzyme: acyl-CoA  hydrolase (short chain), gene not recorded (protein acyl-coA hydrolase (medium chain)); activated by Mg2+, Ca2+, chloride, ADP; inhibited by NADH (competitive)

Genes (1): ST2300
